MNXR150370: 3'-phosphoadenylyl-sulfate:4-methylthiobutyl-desulfoglucosinolate sulfotransferase

Reaction: adenosine 3',5'-bisphosphate + glucoerucin + H(+) = 3'-phosphoadenylyl sulfate + 4-Methylthiobutyl-desulfoglucosinolate
Mass and charge balanced.
EC numbers: 2.8.2.-; 2.8.2.38 (aliphatic desulfoglucosinolate sulfotransferase)

The same reaction in each source database:
- MetaCyc RXNQT-4329: 3'-phosphoadenylyl-sulfate + 4-(methylsulfanyl)butyl-desulfoglucosinolate => adenosine 3',5'-bisphosphate + H+ + glucoerucin
- ModelSEED rxn14362 (3'-phosphoadenylyl-sulfate:4-methylthiobutyl-desulfoglucosinolate sulfotransferase; 3'-phosphoadenylyl-sulfate:4-methylthiobutyl-desulfoglucosinolatesulfotransferase; R08671): 3-phosphoadenylylsulfate + 4-Methylthiobutyl-desulfoglucosinolate = Adenosine 3-5-bisphosphate + H+ + Glucoerucin
